Organism: Enterobacter sp. (strain 638)

Member: 3-ketoacyl-CoA thiolase, gene fadA (Ent638_3950), UniProt A4WFX5, EC 2.3.1.16
  an acyl-CoA + acetyl-CoA = a 3-oxoacyl-CoA + CoA [RHEA:21564]
  Location: Cytoplasm
  Evidence for the pathway: by sequence model
Member: Fatty acid oxidation complex subunit alpha, gene fadB (Ent638_3949), UniProt A4WFX4, EC 4.2.1.17, 5.1.2.3, 5.3.3.8, 1.1.1.35
  a (3S)-3-hydroxyacyl-CoA + NAD(+) = a 3-oxoacyl-CoA + NADH + H(+) [RHEA:22432]
  a (3S)-3-hydroxyacyl-CoA = a (2E)-enoyl-CoA + H2O [RHEA:16105]
  a 4-saturated-(3S)-3-hydroxyacyl-CoA = a (3E)-enoyl-CoA + H2O [RHEA:20724]
  (3S)-3-hydroxybutanoyl-CoA = (3R)-3-hydroxybutanoyl-CoA [RHEA:21760]
  a (3Z)-enoyl-CoA = a 4-saturated (2E)-enoyl-CoA [RHEA:45900]
  a (3E)-enoyl-CoA = a 4-saturated (2E)-enoyl-CoA [RHEA:45228]
  Evidence for the pathway: by sequence model
Member: 3-ketoacyl-CoA thiolase, gene fadI (Ent638_2882), UniProt A4WCW7, EC 2.3.1.16
  an acyl-CoA + acetyl-CoA = a 3-oxoacyl-CoA + CoA [RHEA:21564]
  Location: Cytoplasm
  Function: Catalyzes the final step of fatty acid oxidation in which acetyl-CoA is released and the CoA ester of a fatty acid two carbons shorter is formed.
  Evidence for the pathway: by sequence model
Member: Fatty acid oxidation complex subunit alpha, gene fadJ (Ent638_2881), UniProt A4WCW6, EC 4.2.1.17, 5.1.2.3, 1.1.1.35
  a (3S)-3-hydroxyacyl-CoA = a (2E)-enoyl-CoA + H2O [RHEA:16105]
  a 4-saturated-(3S)-3-hydroxyacyl-CoA = a (3E)-enoyl-CoA + H2O [RHEA:20724]
  a (3S)-3-hydroxyacyl-CoA + NAD(+) = a 3-oxoacyl-CoA + NADH + H(+) [RHEA:22432]
  (3S)-3-hydroxybutanoyl-CoA = (3R)-3-hydroxybutanoyl-CoA [RHEA:21760]
  Location: Cytoplasm
  Evidence for the pathway: by sequence model

Pathway: fatty acid beta-oxidation (lipid metabolism) in Enterobacter sp. (strain 638).
